triglucosyl-enterobactin (cpd38325) in ModelSEED biochemistry

formula C48H57N3O30, charge 0; SMILES O=C(N[C@H]1COC(=O)[C@@H](NC(=O)c2cc([C@@H]3O[C@H](CO)[C@@H](O)[C@H](O)[C@H]3O)cc(O)c2O)COC(=O)[C@@H](NC(=O)c2cc([C@@H]3O[C@H](CO)[C@@H](O)[C@H](O)[C@H]3O)cc(O)c2O)COC1=O)c1cc([C@@H]2O[C@H](CO)[C@@H](O)[C@H](O)[C@H]2O)cc(O)c1O; InChIKey LXGNQOHOKDJICJ-DXZSBXLRSA-N

Synonyms: N-(5-beta-D-glucopyranosyl-2,3-dihydroxybenzoyl)-O-[N-(5-beta-D-glucopyranosyl-2,3-dihydroxybenzoyl)-O-[N-(5-beta-D-glucopyranosyl-2,3-dihydroxybenzoyl)-L-seryl]-L-seryl]-L-serine-3->1(3)-lactone; salmochelin TGE; tri-C-glucosyl-enterobactin

MetaCyc CPD-21581; ChEBI 142960

Formed in:
- UDP-glucose + diglucosyl-enterobactin => UDP + H+ + triglucosyl-enterobactin (rxn54611)
Consumed in:
- H2O + triglucosyl-enterobactin => H+ + [N-(C-5-[deoxy-beta-D-glucosyl]-2,3-dihydroxybenzoyl)-L-serine]3 (rxn54870)
- Fe+3 + triglucosyl-enterobactin <=> 6 H+ + iron(III)-[triglucosyl-enterobactin] complex (rxn59997)